Glucose metabolism in cardiac regeneration
Transition from fetal to postnatal state in the heart: Crosstalk between metabolism and regeneration. Tai Sada, et al. Dev Growth Differ. 2024 Oct 27;66(9). PMC11659109, F1

Glucose metabolism in cardiac regeneration. Glucose is taken up into cells through glucose transporters (Gluts), which are more strongly expressed in the myocardium during the fetal period than postnatally. Glucose is used in the glycolytic system, which branches into the nucleic acid synthesis pathway, known as the pentose phosphate pathway (PPP) and the Polyol pathway. Pkm2, which acts downstream in the glycolytic pathway, links the PPP to angiogenesis and enhances proliferative potential. Interventions such as the overexpression of Glut1, inhibition of Pkm2, or its downstream enzymes Pdk and others, modulate glucose and mitochondrial metabolism and induce cardiac growth and regeneration. Images are created using BioRender.com

Text mining of the figure suggests these Homo sapiens genes: PKM, PKLR, G6PD, UBL4A, SLC2A1, PAEP, PREP, PTPN22, PDK1, PDK2, PDK3, PDK4, PDC, PNKD
